Pathway figure: The preparation and biological function of DSPM
Paper: Emerging cGAS‐STING Agonist‐Based Nanotherapeutics: Mechanistic Insights and Applications in Cancer Combination Therapy. Zhaomeng Wang, et al. Adv Sci (Weinh). 2025 Sep;12(36). PMC12463035, F6
Candidate Homo sapiens genes, from OCR of the figure and alias matching: DSP, CGAS, TBK1, IRF3

Caption: Schematic illustration of the preparation and biological function of DSPM. (A) Schematic diagram of the preparation routes of DSPM. (B) Schematic illustration of DSPM‐mediated radiosensitization and STING pathway‐dependent antitumor immunity. After cellular uptake of DSPM, pH stimuli‐responsive PEG‐polyphenol disassembled and released DSNPs and Mn2+. Upon X‐ray irradiation, DSNPs induced cancer cells death and resulted in the generation of cytosolic dsDNA. Meanwhile, the released Mn2+ sensitized cGAS to cytosolic dsDNA for STING‐mediated IFN‐β production in both cancer cells and DCs, resulting in DC maturation and robust antitumor immunity. Reproduced with permission.[ 65b ] Copyright 2022, John Wiley & Sons
